MNXR104037: Ribose transport in via proton symporter

Reaction: PMF [side 1] + D-ribose [side 1] = PMF [side 2] + D-ribose [side 2]
Mass and charge balanced. Transport between compartments.
Compounds:
- PMF (MNXM01; mnx:PMF), H, charge 1, SMILES [H+]
- D-ribose (MNXM1108051; chebi:47013), C5H10O5, charge 0, SMILES OC[C@H]1OC(O)[C@H](O)[C@@H]1O

The same reaction in each source database:
- BiGG RIBt2 (Ribose transport in via proton symporter): H+ [cytosol] + D-Ribose [cytosol] = H+ [extracellular] + D-Ribose [extracellular]
- ModelSEED rxn09663 (TRANS-RXNAVI-26524.ce.brachyexp.CPD-10330_CPD-10330; Transport of ribose; ribose transport in via proton symporter): H+ [outside] + D-Ribose [outside] = H+ [inside] + D-Ribose [inside]
- VMH RIBt2: h [extracellular] + D-ribose [extracellular] => h [cytosol] + D-ribose [cytosol]
